Caption: Synthesis of compounds 2–13 derivatives of 5, 7-dibromoisatin. Reagents and conditions; (a) Br2/EtOH; (b) K2CO3/DMF, RT − 80 °C, Cl(CH2)nBr, 4–18 h; (c) K2CO3/DMF, RT, BrCH2C6H4CH2Br, 8 h; (d) K2CO3/DMF, RT − 80 °C, Br(CH2)3NHBoc,12 h; (e) K2CO3/DMF, RT − 80 °C, BrCH2C6H4CH2NHBoc, 16 h; (f) KI/CH3CN, KSCN or KSeCN; (g) CF3COOH, CH2Cl2, K2CO3, CH2Cl2, CSCl2.
Paper: Synthesis and biological evaluation of a novel class of isatin analogs as dual inhibitors of tubulin polymerization and Akt pathway. Gowdahalli Krishnegowda, et al. Bioorg Med Chem. ;19(20):6006-6014. PMC3235409, S1
Pathway figure: Synthesis of compounds 2–13 derivatives of 5, 7-dibromoisatin
